Pathway figure: Developmental Regulation of the Growth Plate and Cranial Synchondrosis.
Paper: Developmental Regulation of the Growth Plate and Cranial Synchondrosis. X. Wei, et al. J Dent Res. 2016 Oct;95(11):1221-1229. PMC5076755, F3
Candidate Homo sapiens genes, from OCR of the figure and alias matching: MAPK9, MAPK8, MAPK13, MAPK1, MAPK3, MAPK11, PTHLH, MAPK10, FGFR3, MAPK14, MAPK12

Caption: Regulation of parathyroid hormone–related protein (PTHrP)/Indian hedgehog (Ihh) signaling and fibroblast growth factor receptor 3 (FGFR3) signaling on cranial synchondrosis development. (A) PTHrP can maintain chondrocyte proliferation and inhibit their hypertrophic differentiation. Ihh promotes chondrocyte proliferation and maturation and also stimulates PTHrP expression. It is unclear whether Ihh stimulates PTHrP expression as in the growth plate of long bones. (B) Active mutation of FGFR3 suppresses chondrocyte proliferation and down-regulates expression of the PTHrP receptor and Ihh. Premature fusion of synchondroses in FGFR3 mutant mice may be mediated by the mitogen-activated protein kinase (MAPK) pathway.
